Regulon: YvfU regulon
Species: Bacillus subtilis subsp. subtilis str. 168
Database: RegPrecise 3
Biological process: Metabolite transport
Effector: YvfT, sensor histidine kinase
Regulator family: LuxR
Regulator locus tag: BSU34060
Regulog: YvfU - Bacillales
Regulator type: Transcription factor
Regulation mode: repressor
Size: 4 genes in 1 operons
Method: comparative genomics reconstruction; positions are relative to the first gene's start codon

Regulated operons:
- yvfR-yvfS-yvfT-yvfU. Site: ATGACAT-(0)-TTGTCAC at -93 (score 7.4). Genes: yvfR (BSU34090): Putative ABC efflux transporter ATP-binding protein; yvfS (BSU34080): Putative ABC transporter permease; yvfT (BSU34070): Two-component sensor histidine kinase; yvfU (BSU34060): Two-component response regulator.
